RHEA:15181: ABC-type fatty-acyl-CoA transporter

Enzyme classification: EC 7.6.2.4, ABC-type fatty-acyl-CoA transporter
Equation: an acyl-CoA(out) + ATP + H2O = an acyl-CoA(in) + ADP + phosphate + H(+)
Left side:
- an acyl-CoA [acyl-CoA(4−)] (outside): CHEBI:58342; formula C22H31N7O17P3SR, charge -4; SMILES [1*]C(=O)SCCNC(=O)CCNC(=O)[C@H](O)C(C)(C)COP(=O)([O-])OP(=O)([O-])OC[C@H]1O[C@@H](n2cnc3c(N)ncnc32)[C@H](O)[C@@H]1OP(=O)([O-])[O-]
- ATP [ATP(4−)]: CHEBI:30616; formula C10H12N5O13P3, charge -4; SMILES Nc1ncnc2c1ncn2[C@@H]1O[C@H](COP(=O)([O-])OP(=O)([O-])OP(=O)([O-])[O-])[C@@H](O)[C@H]1O
- H2O [water]: CHEBI:15377; formula H2O, charge 0; SMILES O
Right side:
- an acyl-CoA [acyl-CoA(4−)] (inside): CHEBI:58342; formula C22H31N7O17P3SR, charge -4; SMILES [1*]C(=O)SCCNC(=O)CCNC(=O)[C@H](O)C(C)(C)COP(=O)([O-])OP(=O)([O-])OC[C@H]1O[C@@H](n2cnc3c(N)ncnc32)[C@H](O)[C@@H]1OP(=O)([O-])[O-]
- ADP [ADP(3−)]: CHEBI:456216; formula C10H12N5O10P2, charge -3; SMILES Nc1ncnc2c1ncn2[C@@H]1O[C@H](COP(=O)([O-])OP(=O)([O-])[O-])[C@@H](O)[C@H]1O
- phosphate [hydrogenphosphate]: CHEBI:43474; formula HO4P, charge -2; SMILES O=P([O-])([O-])O
- H(+) [hydron]: CHEBI:15378; formula H, charge 1; SMILES [H+]
Reaction SMILES (left to right): [1*]C(=O)SCCNC(=O)CCNC(=O)[C@H](O)C(C)(C)COP(=O)([O-])OP(=O)([O-])OC[C@H]1O[C@@H](N2C=NC3=C2N=CN=C3N)[C@H](O)[C@@H]1OP(=O)([O-])[O-].NC1=NC=NC2=C1N=CN2[C@@H]1O[C@H](COP(=O)([O-])OP(=O)([O-])OP(=O)([O-])[O-])[C@@H](O)[C@H]1O.[H]O[H]>>[1*]C(=O)SCCNC(=O)CCNC(=O)[C@H](O)C(C)(C)COP(=O)([O-])OP(=O)([O-])OC[C@H]1O[C@@H](N2C=NC3=C2N=CN=C3N)[C@H](O)[C@@H]1OP(=O)([O-])[O-].NC1=NC=NC2=C1N=CN2[C@@H]1O[C@H](COP(=O)([O-])OP(=O)([O-])[O-])[C@@H](O)[C@H]1O.O=P([O-])([O-])O.[H+]
Status: approved, transport across a membrane, chemically balanced.
Gene Ontology function: GO:0015607 ABC-type fatty-acyl-CoA transporter activity
Cross-references: MetaCyc 3.6.3.47-RXN; KEGG R00086

Enzymes curated in Swiss-Prot (2 proteins, 2 organisms):
- Arabidopsis thaliana (Mouse-ear cress): ABCD1, ABC transporter D family member 1 (Q94FB9)
- Drosophila melanogaster (Fruit fly): Abcd1, ATP-binding cassette sub-family D member 1 (Q7JUN3; by similarity)

Literature: PMID:9889977, PMID:1968461, PMID:8670886
